Activation Sema6A leads to Activation, Dll4-Notch pathway
Key event relationship 2986, AOP-Wiki
Upstream event: Activation Sema6A
Downstream event: Activation, Dll4-Notch pathway

Part of:
- Nrf2 inhibition leading to vascular disrupting effects through activating HIF1α, Semaphorin 6A, and Dll4-Notch pathway (AOP 508)